# glucan 1,4-alpha-maltohexaosidase
EC 3.2.1.98
Class: Hydrolases > Glycosylases > Glycosidases, i.e. enzymes that hydrolyse O- and S-glycosyl compounds
Systematic name: 4-alpha-D-glucan maltohexaohydrolase
Also called: exo-maltohexaohydrolase; 1,4-alpha-D-glucan maltohexaohydrolase

[Reaction]
  Hydrolysis of (1->4)-alpha-D-glucosidic linkages in amylaceous polysaccharides, to remove successive maltohexaose residues from the non-reducing chain ends

[Comment]
  cf. EC 3.2.1.3 glucan 1,4-alpha-glucosidase, which removes successive glucose residues; EC 3.2.1.2 beta-amylase, which removes successive maltose residues; EC 3.2.1.116 glucan 1,4-alpha-maltotriohydrolase, which removes successive maltotriose units and EC 3.2.1.60 glucan 1,4-alpha-maltotetraohydrolase, which removes successive maltotetraose residues. The products have the alpha-configuration.

[History]
  EC 3.2.1.98 created 1978

[References]
  Kainuma K et al. Purification and some properties of a novel maltohexaose-producing exo-amylase from Aerobacter aerogenes. Biochim Biophys Acta 410:333-46 (1975) PMID:1094
  Nakakuki T et al. Action patterns of various exo-amylases and the anomeric configurations of their products. Carbohydr Res 128:297-310 (1984)
